Organism: Homo sapiens
Category: Drug Action

## Description
Oxcarbazepine, an anticonvulsant closely related to carbamazepine, is a mood-stabilizing drug used primarily in the treatment of epilepsy. Oxcarbazepine is metabolized to 10-hydroxycarbazepine and subsequently to 10,11-dihydroxycarbamazepine.

## Compounds and other labels in the diagram
10,11-Dihydroxycarbamazepine; 10-Hydroxycarbazepine; Carbamazepine; Oxcarbazepine

## References
PMID 22080510

Pathway: Oxcarbazepine Action Pathway (PW068081)